Curated chemical-gene interactions, Comparative Toxicogenomics Database
Organism: Mus musculus

The compound results in increased secretion of protein:
- Ccl2 (PMID 21832210)

The compound results in decreased activity of protein:
- Hmox1 (PMID 10942521)

Interactions in context:
- the compound inhibits the reaction [4-(4-(3-adamantan-1-ylureido)cyclohexyloxy)benzoic acid inhibits the reaction [Streptozocin results in increased secretion of CCL2 protein]] (PMID 21832210)
- the compound inhibits the reaction [[SIRT1 gene mutant form co-treated with cobaltiprotoporphyrin] results in increased expression of PTPN1 protein] (PMID 26026874)
- the compound inhibits the reaction [cobaltiprotoporphyrin results in increased expression of SIRT1 protein] (PMID 26026874)

Effects on cell and tissue processes:
- the compound results in increased lipid oxidation, in Kidney (PMID 21832210)
- [the compound results in increased lipid oxidation] which results in increased abundance of Thiobarbituric Acid Reactive Substances, in Kidney (PMID 21832210)

Compound: stannous mesoporphyrin (MeSH C518404)
